Occurrence, Cystic dilatation (renal tubule) leads to Decreased, Sodium reabsorption
Key event relationship 823, AOP-Wiki
Upstream event: Occurrence, Cystic dilatation (renal tubule)
Downstream event: Decreased, Sodium reabsorption

Taxa (evidence): Sprague-Dawley, human

Part of:
- Kidney dysfunction by decreased thyroid hormone (AOP 128)